N-acetylglucosamine degradation (MetaCyc pathway class)

ModelSEED biochemistry holds 4 reactions in this class.

Broader classes: Chitin Degradation; Amine and Polyamine Degradation; Polysaccharide Degradation; Polymeric Compound Degradation; Sugar Derivative Degradation; Carbohydrate Degradation; Secondary Metabolite Degradation; Degradation/Utilization/Assimilation

Pathways whose reactions all fall in this class (1):
- N-acetylglucosamine degradation I (3 reactions)
Reactions placed directly in the class:
ATP + N-Acetyl-beta-D-glucosamine <=> ADP + H+ + N-Acetyl-D-glucosamine 6-phosphate
  ATP:N-acetyl-D-glucosamine 6-phosphotransferase, rxn15155; EC 2.7.1.59; dG'0 -2.5 +/- 0.6 kcal/mol (eQuilibrator)